Emerging roles of microRNAs in the regulation of Toll-like receptor (TLR)-signaling
Emerging roles of microRNAs in the regulation of Toll-like receptor (TLR)-signaling. Saswati Banerjee, et al. Front Biosci (Landmark Ed). ;26(4):771-796. PMC9550351, F1

A schematic diagram is showing the Toll-like receptors (TLR) signaling pathway and downstream effector molecules. Depicted are key TLR molecules, their signaling adaptors and downstream mediators that are essential for TLR signaling and function. TLRs 1, 2, 4, 5 and 6 are expressed on the cell surface, while TLRs 3, 7, 8 and 9 are expressed intracellularly on endosomal membranes. Activation of the TLRs leads to recruitment of the adaptor molecules MyD88, TIRAP, TRIF and TRAM. Downstream signals involve TAK1, MAPKs, TRAF3, TBK1 and IKKs, resulting in nuclear translocation of transcriptions factors (AP-1, NF-κB, IRF-3 or IRF-7) into the nucleus and transcription of inflammatory genes.

Text mining of the figure suggests these Homo sapiens genes: TLR1, TLR2, MYD88, IRAK4, TRAF6, TAB2, TAB3, IRAK2, TRAF3, IRF3, IRF7
